RHEA:62316: salicylate + UDP-alpha-D-glucose = 1-O-salicyl-beta-D-glucose + UDP

Participants:
- salicylate: CHEBI:30762; formula C7H5O3, charge -1; SMILES O=C([O-])c1ccccc1O
- UDP-alpha-D-glucose [UDP-α-D-glucose(2−)]: CHEBI:58885; formula C15H22N2O17P2, charge -2; SMILES O=c1ccn([C@@H]2O[C@H](COP(=O)([O-])OP(=O)([O-])O[C@H]3O[C@H](CO)[C@@H](O)[C@H](O)[C@H]3O)[C@@H](O)[C@H]2O)c(=O)[nH]1
- 1-O-salicyl-beta-D-glucose [β-D-glucosyl salicylate]: CHEBI:145681; formula C13H16O8, charge 0; SMILES O=C(O[C@@H]1O[C@H](CO)[C@@H](O)[C@H](O)[C@H]1O)c1ccccc1O
- UDP [UDP(3−)]: CHEBI:58223; formula C9H11N2O12P2, charge -3; SMILES O=c1ccn([C@@H]2O[C@H](COP(=O)([O-])OP(=O)([O-])[O-])[C@@H](O)[C@H]2O)c(=O)[nH]1
Reaction SMILES (left to right): O=C([O-])C1=C(O)C=CC=C1.O=C1C=CN([C@@H]2O[C@H](COP(=O)([O-])OP(=O)([O-])O[C@H]3O[C@H](CO)[C@@H](O)[C@H](O)[C@H]3O)[C@@H](O)[C@H]2O)C(=O)N1>>O=C(O[C@@H]1O[C@H](CO)[C@@H](O)[C@H](O)[C@H]1O)C1=CC=CC=C1O.O=C1C=CN([C@@H]2O[C@H](COP(=O)([O-])OP(=O)([O-])[O-])[C@@H](O)[C@H]2O)C(=O)N1
Status: approved, chemically balanced.
Gene Ontology function: GO:0052639 salicylic acid glucosyltransferase (ester-forming) activity
Cross-references: MetaCyc RXN-11659

Literature: PMID:18248508, PMID:11641410, PMID:18385129, PMID:17085977, PMID:10593966
